Reaction: reduced coenzyme F420:oxygen oxidoreductase
KEGG reaction R10602

Equation
2 Reduced coenzyme F420 + Oxygen <=> 2 Coenzyme F420 + 2 H2O

Compounds
H2O (C00001, H2O)
Oxygen (C00007, O2)
Coenzyme F420 (C00876, C29H36N5O18P)
Reduced coenzyme F420 (C01080, C29H38N5O18P)

Substrate-product pairs
Coenzyme F420 / Reduced coenzyme F420 (RC02628)

Enzymes
coenzyme F420H2 oxidase (EC 1.5.3.22)

Cross-references
RHEA: 39714
